TNFalpha

Organism: Homo sapiens
Source: NetPath / Institute of Bioinformatics

Steps (the source gives no order; links and order are inferred where one step's product is used by another):

Step 1: Transport
Equation: NFKB1 [cytoplasm] -> NFKB1 [Nucleus]
PMID: 10469655, 10671572, 18753141
Followed by: step 2

Step 2: Phosphorylation
Equation: NFKB1 -> NFKB1 {phosphorylated}
Location: Nucleus

Step 3: Transport
Equation: HMGB1 [Nucleus] -> HMGB1 [cytoplasm]
PMID: 17114460
Followed by: step 4

Step 4: Phosphorylation
Equation: HMGB1 -> HMGB1 {phosphorylated}
Location: cytoplasm

Step 5: Transport
Equation: RELA [cytoplasm] -> RELA [Nucleus]
PMID: 15823455, 15592525, 15252041, 15334063, 20039412, 17158457, 15526279, 9452482, 15483224, 14600157
Followed by: step 6, step 7, step 8, step 9, step 10

Step 6: Phosphorylation
Equation: RELA -> RELA {O-phospho-serine at 529}
Location: Nucleus
Catalyst: CSNK2A1
PMID: 10938077

Step 7: Phosphorylation
Equation: RELA -> RELA {phosphorylated}
Location: Nucleus

Step 8: Phosphorylation
Equation: RELA -> RELA {O-phospho-serine at 311}
Location: Nucleus
Catalyst: PRKCZ
PMID: 12881425

Step 9: Phosphorylation
Equation: RELA -> RELA {O-phospho-serine at 276}
Location: Nucleus
Catalyst: RPS6KA5
PMID: 12628924

Step 10: Phosphorylation
Equation: RELA -> RELA {O-phospho-serine at 536}
Location: Nucleus

Step 11: Binding
Participants: RPS6KB1, TRAF4
Location: cytoplasm
PMID: 12801526

Step 12: Binding
Participants: SKP1, NFKBIB
PMID: 14743216

Step 13: Binding
Participants: NFKB1, MAP3K8
Location: cytoplasm
PMID: 9950430, 14743216

Step 14: Binding
Participants: NFKBIA, REL
PMID: 14743216

Step 15: Binding
Participants: TXLNA, IKBKG
PMID: 14743216

Step 16: Binding
Participants: NFKBIB, NUPR1
Location: cytoplasm
PMID: 16981138

Step 17: Binding
Participants: RELB, HDAC6
PMID: 14743216

Step 18: Binding
Participants: NFKB2, REL
PMID: 14743216, 8152812

Step 19: Binding
Participants: TNIP2, NFKB1
Location: cytoplasm
PMID: 15169888, 14743216

Step 20: Binding
Participants: NFKB2, NFKB1
Location: cytoplasm
PMID: 14743216

Step 21: Binding
Participants: TNFRSF1A, TRADD
Location: cytoplasm
PMID: 8943045, 7758105, 8791485, 10634209, 8565075

Step 22: Binding
Participants: NFKBIB, RASAL2
Location: cytoplasm
PMID: 14743216

Step 23: Binding
Participants: PTK2, TRAF2
Location: cytoplasm
PMID: 17197095, 12748169

Step 24: Binding
Participants: FADD:RIPK1:CASP10:CFLAR:TRADD:BIRC2 (BIRC3), CASP8
Location: cytoplasm
Where:
  FADD:RIPK1:CASP10:CFLAR:TRADD:BIRC2 (BIRC3) = complex of FADD, RIPK1, CASP10, CFLAR, TRADD, BIRC2 (BIRC3), TRAF1, TRAF2
PMID: 12887920

Step 25: Binding
Participants: POLR1C, NFKBIB
Location: Nucleus
PMID: 14743216

Step 26: Binding
Participants: TAB3, MAP3K7
Location: cytoplasm
PMID: 14633987

Step 27: Binding
Participants: AZI2:TBK1, IKBKE
Where:
  AZI2:TBK1 = complex of AZI2, TBK1
PMID: 14560022

Step 28: Binding
Participants: IKBKE, CDC37
PMID: 14743216

Step 29: Binding
Participants: TAB3, TAB2
Location: cytoplasm
PMID: 15327770

Step 30: Binding
Participants: TRAF6, TAB2
Location: cytoplasm
PMID: 10882101

Step 31: Binding
Participants: SYK, TNFRSF1B
Location: plasma membrane
PMID: 15240695

Step 32: Binding
Participants: NFKBIA, CHUK
PMID: 14743216

Step 33: Binding
Participants: MAP3K1, CDC37
Location: cytoplasm
PMID: 14743216

Step 34: Binding
Participants: KPNA6, RELB
Location: cytoplasm
PMID: 14743216

Step 35: Binding
Participants: FKBP5, CHUK
PMID: 14743216

Step 36: Binding
Participants: YWHAE, MAP3K3
Location: cytoplasm
PMID: 14743216

Step 37: Binding
Participants: IKBKB, HSP90AB1
Location: cytoplasm
PMID: 14743216

Step 38: Binding
Participants: RELA, TRIB3
Location: cytoplasm
PMID: 12736262

Step 39: Binding
Participants: SUMO1, NFKBIA
Location: cytoplasm
PMID: 9734360

Step 40: Binding
Participants: NFKB2, GLG1
Location: cytoplasm
PMID: 14743216

Step 41: Binding
Participants: TRAF1, CFLAR
PMID: 9208847

Step 42: Binding
Participants: IKBKB, TNFRSF1A
Location: cytoplasm
PMID: 10755617

Step 43: Binding
Participants: NFKBIA, NFKBIB
PMID: 14743216

Step 44: Binding
Participants: TNIP2, MAP3K8
Location: cytoplasm
PMID: 14743216

Step 45: Binding
Participants: SYK, TNFRSF1A
Location: plasma membrane
PMID: 15240695

Step 46: Binding
Participants: MAP3K14, RPS13
PMID: 14743216

Step 47: Binding
Participants: MAP3K3, YWHAH
Location: cytoplasm
PMID: 14743216

Step 48: Binding
Participants: RELA, NFKB2
Location: Nucleus
PMID: 14743216, 8152812

Step 49: Transport
Equation: BID [cytoplasm] -> BID [Mitochondrion]
PMID: 16120359

Step 50: Binding
Participants: KPNA2, NFKBIB
PMID: 14743216

Step 51: Binding
Participants: TANK, TRAF2
Location: cytoplasm
PMID: 14743216

Step 52: Binding
Participants: RELB, SMARCA4
Location: Nucleus
PMID: 14743216

Step 53: Binding
Participants: MAP3K1, RPL30
Location: cytoplasm
PMID: 14743216

Step 54: Binding
Participants: RELB, NFKB1
PMID: 14743216

Step 55: Binding
Participants: RELA, MAP3K8
Location: cytoplasm
PMID: 9950430, 14743216

Step 56: Binding
Participants: TRAF6, PSMC2
Location: cytoplasm
PMID: 14743216

Step 57: Binding
Participants: CHUK, NFKB1
PMID: 14743216

Step 58: Binding
Participants: KTN1, IKBKE
PMID: 14743216

Step 59: Binding
Participants: MAP3K1, DCAF7
Location: cytoplasm
PMID: 14743216

Step 60: Binding
Participants: RELB, RELA
PMID: 14743216

Step 61: Binding
Participants: RPS6KA5, RELA
Location: cytoplasm
PMID: 12628924

Step 62: Binding
Participants: AKAP8, RELA
Location: cytoplasm
PMID: 14743216

Step 63: Binding
Participants: NFKBIE, NFKB1
Location: Nucleus
PMID: 14743216, 9315679

Step 64: Binding
Participants: PPP6C, NFKBIE
Location: cytoplasm
PMID: 14743216

Step 65: Binding
Participants: RPL6, NFKB2
Location: cytoplasm
PMID: 14743216

Step 66: Binding
Participants: TNFRSF1A, HSP90AA1:RIPK1
Location: cytoplasm
Where:
  HSP90AA1:RIPK1 = complex of HSP90AA1, RIPK1
PMID: 10744744

Step 67: Binding
Participants: RELA, HDAC2:HDAC1
Location: Nucleus
Where:
  HDAC2:HDAC1 = complex of HDAC2, HDAC1
PMID: 11564889

Step 68: Binding
Participants: COMMD1, RELA:NFKBIA
Location: cytoplasm
Where:
  RELA:NFKBIA = complex of RELA, NFKBIA
PMID: 14685242

Step 69: Binding
Participants: MAP3K14, FBL
PMID: 14743216

Step 70: Binding
Participants: NFKB2, NFKB1
PMID: 14743216

Step 71: Binding
Participants: TNF, TNFRSF1B
Location: plasma membrane
PMID: 2158863, 7664431

Step 72: Binding
Participants: FBXW11:TNFRSF1B:TBK1:PSMD2:RASA3:TRADD, TNF
Location: extracellular region
Where:
  FBXW11:TNFRSF1B:TBK1:PSMD2:RASA3:TRADD = complex of FBXW11, TNFRSF1B, TBK1, PSMD2, RASA3, TRADD, TNFRSF1A, BTRC, TRAF2
PMID: 15485837

Step 73: Binding
Participants: NFKBIA, CUL1
Location: cytoplasm
PMID: 14743216

Step 74: Binding
Participants: HSP90AA1, MAP3K7
Location: cytoplasm
PMID: 14743216

Step 75: Binding
Participants: FADD, STAT1
Location: cytoplasm
PMID: 10848577

Step 76: Binding
Participants: SPAG9, NFKB1
PMID: 14743216

Step 77: Binding
Participants: RELA, HDAC1
Location: Nucleus
PMID: 11564889

Step 78: Binding
Participants: ZFAND5, TNFAIP3
Location: cytoplasm
PMID: 14754897

Step 79: Binding
Participants: IKBKE, FKBP5
Location: cytoplasm
PMID: 14743216

Step 80: Binding
Participants: MAP3K1, HSP90AB1
Location: cytoplasm
PMID: 14743216

Step 81: Binding
Participants: RELA, NFKBIA
Location: cytoplasm
PMID: 9573251, 14685242, 14743216

Step 82: Binding
Participants: TNIP2, RELA
Location: cytoplasm
PMID: 14743216

Step 83: Binding
Participants: ACTL6A, RELB
Location: cytoplasm
PMID: 14743216

Step 84: Binding
Participants: NFKBIA, IKBKAP (ELP1)
PMID: 14743216

Step 85: Binding
Participants: SKP1, BTRC
PMID: 10066435

Step 86: Binding
Participants: DPF2, RELB
PMID: 14743216

Step 87: Binding
Participants: MAP3K3, YWHAG
PMID: 14743216

Step 88: Binding
Participants: NFKB2, MAP3K8
Location: cytoplasm
PMID: 14743216

Step 89: Binding
Participants: NFKBIA, NKIRAS2
Location: cytoplasm
PMID: 10657303

Step 90: Binding
Participants: MAP3K14, IKBKG
PMID: 14743216

Step 91: Binding
Participants: MAP3K7, FKBP5
Location: cytoplasm
PMID: 14743216

Step 92: Binding
Participants: NFKB2, CHUK
PMID: 14743216

Step 93: Binding
Participants: TRAF3, MAP3K14
PMID: 15084608

Step 94: Binding
Participants: HSP90AB1, MAP3K14
PMID: 14743216

Step 95: Binding
Participants: NFKBIB, IKBKG
PMID: 14743216

Step 96: Binding
Participants: NFKBIB, RELA
Location: cytoplasm
PMID: 14743216, 12672800, 8816457

Step 97: Binding
Participants: RELA, PPP1R13L
Location: cytoplasm
PMID: 10336463

Step 98: Binding
Participants: REL, NFKBIB
PMID: 14743216

Step 99: Binding
Participants: MAP3K1, FKBP5
Location: cytoplasm
PMID: 14743216

Step 100: Binding
Participants: TRPC4AP, TRAF2
Location: cytoplasm
PMID: 16876162

Step 101: Binding
Participants: IQGAP2, RELA
Location: cytoplasm
PMID: 14743216

Step 102: Binding
Participants: IKBKE, HSP90AA1
Location: cytoplasm
PMID: 14743216

Step 103: Binding
Participants: MAP3K11, TRAF2
Location: cytoplasm
PMID: 19918265

Step 104: Binding
Participants: PTK2, RIPK1
Location: cytoplasm
PMID: 17197095, 12748169

Step 105: Binding
Participants: TNFRSF1B, STAT1
Location: cytoplasm
PMID: 10848577

Step 106: Binding
Participants: MAP3K3, GAB1
Location: cytoplasm
PMID: 12065326

Step 107: Binding
Participants: MCM7, NFKBIA
Location: Nucleus
PMID: 14743216

Step 108: Binding
Participants: POLR1E, NFKBIB
Location: Nucleus
PMID: 14743216

Step 109: Binding
Participants: MAP3K14, RPL8
PMID: 14743216

Step 110: Binding
Participants: TAB2, TRAF2
Location: cytoplasm
PMID: 14633987

Step 111: Binding
Participants: TRAF6, PSMD1
Location: cytoplasm
PMID: 14743216

Step 112: Binding
Participants: IKBKB, CDC37
Location: cytoplasm
PMID: 11864612, 14743216

Step 113: Binding
Participants: TRAF6, ZFAND5
PMID: 14754897

Step 114: Binding
Participants: REL, TNIP2
Location: cytoplasm
PMID: 14743216

Step 115: Binding
Participants: NFKB2, NFKBIB
PMID: 14743216

Step 116: Binding
Participants: PIAS3, RELA
Location: Nucleus
PMID: 15140884

Step 117: Binding
Participants: TNFRSF11A, TRAF6
Location: cytoplasm
PMID: 10075662

Step 118: Binding
Participants: TNFRSF1A, CAV1:TRAF2
Location: cytoplasm
Where:
  CAV1:TRAF2 = complex of CAV1, TRAF2
PMID: 11112773

Step 119: Binding
Participants: TRAF6, PSMD12
Location: cytoplasm
PMID: 14743216

Step 120: Binding
Participants: TNFRSF8, TRAF2
Location: cytoplasm
PMID: 10860854

Step 121: Binding
Participants: TRAF6, PSMD13
Location: cytoplasm
PMID: 14743216

Step 122: Binding
Participants: TRAF7, MAP3K3
PMID: 14743216

Step 123: Binding
Participants: PKN1, TRAF2
PMID: 14741690

Step 124: Binding
Participants: NFKB2, RPL30
Location: cytoplasm
PMID: 14743216

Step 125: Binding
Participants: NFKB2, IKBKG
Location: Nucleus
PMID: 14743216

Step 126: Binding
Participants: TRAF6, PSMB5
Location: cytoplasm
PMID: 14743216

Step 127: Binding
Participants: NFKBIA, NFKB1:RELA
Location: cytoplasm
Where:
  NFKB1:RELA = complex of NFKB1, RELA
PMID: 11571291, 9426183, 9738011

Step 128: Binding
Participants: IKBKG, BIRC2 (BIRC3)
Location: cytoplasm
PMID: 12867425

Step 129: Binding
Participants: IKBKG, COPS3
Location: cytoplasm
PMID: 11418127

Step 130: Binding
Participants: TBK1, TRAF2
Location: cytoplasm
PMID: 14743216, 10990461

Step 131: Binding
Participants: TAB2, TAB1
Location: cytoplasm
PMID: 14670075, 14743216

Step 132: Binding
Participants: POLR1B, NFKBIB
PMID: 14743216

Step 133: Binding
Participants: IKBKE, HSP90AB1
Location: cytoplasm
PMID: 14743216

Step 134: Binding
Participants: IRAK1BP1, RELA
Location: Nucleus
PMID: 15485901

Step 135: Binding
Participants: TNFRSF1A, UBE2I
Location: cytoplasm
PMID: 9563508

Step 136: Binding
Participants: TAB2:TAB1, MAP3K7
Location: cytoplasm
Where:
  TAB2:TAB1 = complex of TAB2, TAB1
PMID: 17172402

Step 137: Binding
Participants: FBXW11, NFKBIA
Location: cytoplasm
PMID: 10066435

Step 138: Binding
Participants: BCL3, NFKB1
Location: cytoplasm
PMID: 10469655

Step 139: Binding
Participants: G3BP2, NFKBIA
Location: cytoplasm
PMID: 10969074

Step 140: Binding
Participants: HSP90AA1, TBK1
PMID: 14743216

Step 141: Binding
Participants: NFKB2, SEC16A
PMID: 14743216

Step 142: Binding
Participants: REL, NFKB1
PMID: 14743216

Step 143: Binding
Participants: TNFRSF1B, TNF
Location: extracellular region
PMID: 1655744, 20045350

Step 144: Binding
Participants: CDC37, MAP3K3
Location: cytoplasm
PMID: 14743216

Step 145: Binding
Participants: NFKB1, KPNA3
Location: cytoplasm
PMID: 14743216

Step 146: Binding
Participants: NFKB2, NFKBIA
Location: cytoplasm
PMID: 14743216

Step 147: Binding
Participants: IKBKB:IKBKG:CHUK, TRAF1
Location: cytoplasm
Where:
  IKBKB:IKBKG:CHUK = complex of IKBKB, IKBKG, CHUK
PMID: 12709429

Step 148: Binding
Participants: NR2C2, TRAF6:TAB3
Location: cytoplasm
Where:
  TRAF6:TAB3 = complex of TRAF6, TAB3
PMID: 14633987

Step 149: Binding
Participants: NFKB2, USP2
Location: cytoplasm
PMID: 14743216

Step 150: Binding
Participants: MARK2, MAP3K3
Location: cytoplasm
PMID: 14743216

Step 151: Binding
Participants: MAP3K7, TAB3:TAB2:TRAF2
Location: cytoplasm
Where:
  TAB3:TAB2:TRAF2 = complex of TAB3, TAB2, TRAF2
PMID: 14633987

Step 152: Binding
Participants: IKBKB, MAP3K7
Location: cytoplasm
PMID: 12547194

Step 153: Binding
Participants: UBE2I, MAP3K1
PMID: 9563508

Step 154: Binding
Participants: RELB, KPNA2
PMID: 14743216

Step 155: Binding
Participants: TNFRSF1B, TRAF2
Location: cytoplasm
PMID: 14743216, 7544915

Step 156: Binding
Participants: TNF, TNFRSF1A
Location: extracellular region
PMID: 3034874, 10891884, 20045350

Step 157: Binding
Participants: FADD, CFLAR
PMID: 9208847

Step 158: Binding
Participants: TRADD, TRAF2
Location: cytoplasm
PMID: 14743216

Step 159: Binding
Participants: NFKBIA, IKBKG
PMID: 14743216

Step 160: Binding
Participants: CAV1:TRAF2, TRADD
Location: cytoplasm
PMID: 11112773

Step 161: Binding
Participants: MAP3K14, TRAF5
PMID: 9275204

Step 162: Binding
Participants: NFKBIB, IKBKB
Location: cytoplasm
PMID: 14743216

Step 163: Binding
Participants: IKBKB, NFKB2
Location: cytoplasm
PMID: 14743216

Step 164: Transport
Equation: RELB [cytoplasm] -> RELB [Nucleus]
PMID: 12709443

Step 165: Binding
Participants: MAP3K3, RIPK1
Location: cytoplasm
PMID: 14585994

Step 166: Binding
Participants: NFKB2, NFKBIE
Location: Nucleus
PMID: 14743216, 9315679

Step 167: Binding
Participants: TNIP2, TNFAIP3
Location: cytoplasm
PMID: 11390377

Step 168: Binding
Participants: SKP1, NFKBIE
PMID: 14743216

Step 169: Binding
Participants: CUL1, NFKBIE
PMID: 14743216

Step 170: Binding
Participants: NFKBIB, CHUK
PMID: 14743216, 9252186

Step 171: Binding
Participants: IKBKG, NFKB1
Location: Nucleus
PMID: 14743216

Step 172: Binding
Participants: HSPB1, NFKBIA
Location: cytoplasm
PMID: 12897149

Step 173: Binding
Participants: IKBKG, ZFAND5
Location: cytoplasm
PMID: 14754897

Step 174: Binding
Participants: NALP4 (NLRP4), CHUK
Location: cytoplasm
PMID: 12093792

Step 175: Binding
Participants: IKBKG, TNFAIP3
Location: cytoplasm
PMID: 10755617

Step 176: Binding
Participants: HSP90AA1, MAP3K3
PMID: 14743216

Step 177: Binding
Participants: IKBKB, HSP90AA1
PMID: 11864612, 14743216

Step 178: Binding
Participants: PFDN2, MAP3K3
Location: cytoplasm
PMID: 14743216

Step 179: Binding
Participants: NFKBIB, NFKB1
PMID: 14743216

Step 180: Binding
Participants: ALPL, TRAF3
Location: cytoplasm
PMID: 15208311

Step 181: Binding
Participants: NFKB2, MAP3K14
Location: cytoplasm
PMID: 14743216

Step 182: Binding
Participants: MAP3K7, TAB2
Location: cytoplasm
PMID: 14633987

Step 183: Binding
Participants: MAP3K14, TRAF6
PMID: 9275204

Step 184: Binding
Participants: RELB, NFKB2
Location: Nucleus
PMID: 12709443

Step 185: Binding
Participants: COPS5, TRAF2
Location: plasma membrane
PMID: 16936264

Step 186: Binding
Participants: NFKB2, RPS13
Location: cytoplasm
PMID: 14743216

Step 187: Binding
Participants: MAP3K7, TRAF2
Location: cytoplasm
PMID: 12547194

Step 188: Binding
Participants: NFKBIZ, NFKB1
Location: cytoplasm
PMID: 11356851

Step 189: Binding
Participants: RELA, RNF25
Location: Nucleus
PMID: 12748188

Step 190: Binding
Participants: RELB, SMARCC2
PMID: 14743216

Step 191: Binding
Participants: MAP3K1, RPS13
Location: cytoplasm
PMID: 14743216

Step 192: Binding
Participants: CASP2, CRADD
Location: cytoplasm
PMID: 8985253

Step 193: Binding
Participants: IKBKB:IKBKG:CHUK, HSP90AA1:CDC37
Location: cytoplasm
Where:
  HSP90AA1:CDC37 = complex of HSP90AA1, CDC37
PMID: 11864612

Step 194: Binding
Participants: TRAF6, PSMD6
Location: cytoplasm
PMID: 14743216

Step 195: Binding
Participants: RELB, SMARCB1
PMID: 14743216

Step 196: Binding
Participants: MAP3K7, TAB1
Location: cytoplasm
PMID: 14743216

Step 197: Transport
Equation: BAX [cytoplasm] -> BAX [Mitochondrion]
PMID: 16120359

Step 198: Binding
Participants: TRAF6, PSMC3
Location: cytoplasm
PMID: 14743216

Step 199: Binding
Participants: MAP3K7, HSP90AB1
Location: cytoplasm
PMID: 14743216

Step 200: Binding
Participants: CDC37, CHUK
PMID: 14743216

Step 201: Binding
Participants: TAB3, TAB2
Location: cytoplasm
PMID: 14633987

Step 202: Binding
Participants: RIPK1, ZFAND5
Location: cytoplasm
PMID: 14754897

Step 203: Binding
Participants: NFKB2, FBXW7
PMID: 14743216

Step 204: Binding
Participants: CHUK, CREBBP
Location: Nucleus
PMID: 12789342

Step 205: Binding
Participants: TNFRSF1A, RIPK1
Location: cytoplasm
PMID: 10755617

Step 206: Binding
Participants: NFKBIB, LRPPRC
PMID: 14743216

Step 207: Binding
Participants: YWHAZ, MAP3K3
Location: cytoplasm
PMID: 14743216

Step 208: Binding
Participants: MAP3K14, RPL30
PMID: 14743216

Step 209: Binding
Participants: TBK1, AZI2
Location: cytoplasm
PMID: 14560022

Step 210: Binding
Participants: NSMAF, GNB2L1 (RACK1)
Location: cytoplasm
PMID: 12391233

Step 211: Binding
Participants: POLR1A, NFKBIB
PMID: 14743216

Step 212: Binding
Participants: MAPK14, TAB1
Location: cytoplasm
PMID: 17126905

Step 213: Binding
Participants: RELB, SMARCC1
Location: Nucleus
PMID: 14743216

Step 214: Binding
Participants: NFKB2, NFKBIA
Location: Nucleus
PMID: 14743216

Step 215: Binding
Participants: RELB, SMARCE1
PMID: 14743216

Step 216: Binding
Participants: IRAK1BP1, HSPA8:HSPA1A
Location: cytoplasm
Where:
  HSPA8:HSPA1A = complex of HSPA8, HSPA1A
PMID: 17233114

Step 217: Binding
Participants: MAP3K1, HSP90AA1
Location: cytoplasm
PMID: 14743216

Step 218: Binding
Participants: NFKBIE, BTRC
Location: cytoplasm
PMID: 14743216

Step 219: Binding
Participants: RIPK1, HSP90AA1
PMID: 10744744

Step 220: Binding
Participants: IKBKB, DBC1 (BRINP1)
Location: cytoplasm
PMID: 14743216

Step 221: Binding
Participants: IKBKG, RIPK1
Location: cytoplasm
PMID: 10755617

Step 222: Binding
Participants: IKBKG, HSP90AB1
Location: cytoplasm
PMID: 14743216

Step 223: Binding
Participants: NFKBIB, MTIF2
PMID: 14743216

Step 224: Binding
Participants: SRC, NFKBIA
Location: cytoplasm
PMID: 9792645

Step 225: Binding
Participants: MAP3K3, HSP90AB1
Location: cytoplasm
PMID: 14743216

Step 226: Binding
Participants: PSMD7, TRAF6
Location: cytoplasm
PMID: 14743216

Step 227: Binding
Participants: IKBKB, MAP3K14
Location: cytoplasm
PMID: 14743216

Step 228: Binding
Participants: NKIRAS1, NFKBIA
Location: cytoplasm
PMID: 10657303

Step 229: Binding
Participants: TBK1, CDC37
Location: cytoplasm
PMID: 14743216

Step 230: Binding
Participants: TBK1, HSP90AB1
Location: cytoplasm
PMID: 14743216

Step 231: Binding
Participants: TNFRSF1A, CHUK
Location: cytoplasm
PMID: 10755617

Step 232: Binding
Participants: IKBKB, SRC
Location: cytoplasm
PMID: 12707358

Step 233: Binding
Participants: RELA, NFKB1
Location: Nucleus
PMID: 9824778, 9450761, 14743216

Step 234: Binding
Participants: COMMD1, NFKBIA
Location: cytoplasm
PMID: 14685242

Step 235: Binding
Participants: CDK9, CCNT1
Location: Nucleus
PMID: 15528190

Step 236: Binding
Participants: MAP3K14, RPL4
PMID: 14743216

Step 237: Binding
Participants: NFKBIB, PDCD2
PMID: 14743216

Step 238: Binding
Participants: TAB3, TRAF2
Location: cytoplasm
PMID: 14633987

Step 239: Binding
Participants: MAP3K7, TAB3:TAB1
Location: cytoplasm
Where:
  TAB3:TAB1 = complex of TAB3, TAB1
PMID: 14670075

Step 240: Binding
Participants: CFLAR, TRAF2
PMID: 9208847

Step 241: Binding
Participants: NFKBIB, RELA:NFKB1
Location: Nucleus
Where:
  RELA:NFKB1 = complex of RELA, NFKB1
PMID: 11571291

Step 242: Binding
Participants: MAP3K14, TRAF2
PMID: 9334169, 9275204, 9020361

Step 243: Binding
Participants: PTK2, TNFRSF1A
Location: cytoplasm
PMID: 12748169

Step 244: Binding
Participants: TNFRSF1A, FANCD2
Location: cytoplasm
PMID: 14743216

Step 245: Binding
Participants: TRAF6, PSMC1
Location: cytoplasm
PMID: 14743216

Step 246: Binding
Participants: NFKBIB, BTRC
Location: cytoplasm
PMID: 14743216, 10514424

Step 247: Binding
Participants: CREBBP, RELA
Location: cytoplasm
PMID: 15334063, 12881425

Step 248: Binding
Participants: IKBKB, CHUK
PMID: 14743216, 9346241

Step 249: Binding
Participants: MAP3K7, IKBKB:CHUK:TRAF2
Location: cytoplasm
Where:
  IKBKB:CHUK:TRAF2 = complex of IKBKB, CHUK, TRAF2
PMID: 12547194

Step 250: Binding
Participants: RPL4, MAP3K1
Location: cytoplasm
PMID: 14743216

Step 251: Binding
Participants: TNFRSF1A, IKBKG
Location: cytoplasm
PMID: 10755617

Step 252: Binding
Participants: RIPK1, RIPK3
Location: cytoplasm
PMID: 10339433

Step 253: Binding
Participants: REL, MAP3K8
Location: cytoplasm
PMID: 9950430, 14743216

Step 254: Binding
Participants: NFKB2, TNIP2
Location: cytoplasm
PMID: 14743216

Step 255: Binding
Participants: YWHAB, MAP3K3
Location: cytoplasm
PMID: 14743216

Step 256: Binding
Participants: TRAF6, KCNQ1
Location: cytoplasm
PMID: 14743216

Step 257: Binding
Participants: CDC37, MAP3K7
Location: cytoplasm
PMID: 14743216

Step 258: Binding
Participants: TNFRSF1B, FANCD2
Location: cytoplasm
PMID: 14743216

Step 259: Binding
Participants: USP11, RELB
Location: cytoplasm
PMID: 14743216

Step 260: Binding
Participants: TRAPPC9, IKBKG
Location: cytoplasm
PMID: 17184772

Step 261: Binding
Participants: GLB1, TNFRSF1A
Location: plasma membrane
PMID: 16982613

Step 262: Binding
Participants: POLR2H, NFKBIB
PMID: 14743216

Step 263: Binding
Participants: IKBKG, TBK1
PMID: 14743216

Step 264: Binding
Participants: TNFRSF1A, TNF
Location: plasma membrane
PMID: 14743216, 10634209

Step 265: Binding
Participants: TNFRSF1A, BAG4
Location: cytoplasm
PMID: 12748303, 9915703, 10634209

Step 266: Transport
Equation: TRAF4 [cytoplasm] -> TRAF4 [Nucleus]
PMID: 12801526

Step 267: Transport
Equation: REL [cytoplasm] -> REL [Nucleus]
PMID: 9452482

Step 268: Binding
Participants: MAP3K3, YWHAQ
Location: cytoplasm
PMID: 14743216

Step 269: Binding
Participants: RPL6, MAP3K14
PMID: 14743216

Step 270: Binding
Participants: CHUK, SRC
Location: cytoplasm
PMID: 12707358

Step 271: Binding
Participants: NFKBIB, IQGAP2
PMID: 14743216

Step 272: Binding
Participants: HSP90AA1, CHUK
Location: cytoplasm
PMID: 11864612, 14743216

Step 273: Transport
Equation: HSPA5 [endoplasmic reticulum] -> HSPA5 [cytoplasm]
PMID: 17241871

Step 274: Binding
Participants: RELA, NFKBIE
Location: Nucleus
PMID: 14743216, 9315679

Step 275: Binding
Participants: NFKBIB, PRC1
PMID: 14743216

Step 276: Binding
Participants: MCC, NFKBIB
PMID: 14743216

Step 277: Binding
Participants: TNFRSF1A, RIPK1:TRADD:BIRC2 (BIRC3):TRAF2
Location: cytoplasm
Where:
  RIPK1:TRADD:BIRC2 (BIRC3):TRAF2 = complex of RIPK1, TRADD, BIRC2 (BIRC3), TRAF2
PMID: 12887920

Step 278: Binding
Participants: POLR1D, NFKBIB
Location: Nucleus
PMID: 14743216

Step 279: Binding
Participants: G3BP2, RELA:NFKBIA
Location: cytoplasm
PMID: 10969074

Step 280: Binding
Participants: MAP3K14, RPS11
PMID: 14743216

Step 281: Binding
Participants: TAB1, TRAF2
Location: cytoplasm
PMID: 14743216

Step 282: Binding
Participants: MAP3K14, HSP90AA1
PMID: 14743216

Step 283: Binding
Participants: RELA, YWHAQ
Location: cytoplasm
PMID: 16931600

Step 284: Binding
Participants: PAPOLA, REL
Location: Nucleus
PMID: 14743216

Step 285: Binding
Participants: PTPN11, CHUK
PMID: 11136824

Step 286: Binding
Participants: MAP3K1, RIPK1
Location: cytoplasm
PMID: 11369754

Step 287: Binding
Participants: FAF1, RELA
Location: cytoplasm
PMID: 14600157

Step 288: Binding
Participants: TRADD, STAT1
Location: cytoplasm
PMID: 10848577

Step 289: Binding
Participants: CUL1, NFKBIB
PMID: 14743216

Step 290: Binding
Participants: NFKB2, DDX3X
Location: cytoplasm
PMID: 14743216

Step 291: Binding
Participants: TBKBP1, TBK1
Location: cytoplasm
PMID: 14743216

Step 292: Binding
Participants: RIPK1, CRADD
PMID: 8985253

Step 293: Binding
Participants: TIFA, TRAF2
PMID: 11798190

Step 294: Binding
Participants: NFKBIE, REL
Location: Nucleus
PMID: 9135156, 14743216, 9315679

Step 295: Binding
Participants: RELB, NFKB2:NFKB1
Location: Nucleus
Where:
  NFKB2:NFKB1 = complex of NFKB2, NFKB1
PMID: 12709443

Step 296: Binding
Participants: NFKBIA, SKP1:FBXW11:CUL1:BTRC
Where:
  SKP1:FBXW11:CUL1:BTRC = complex of SKP1, FBXW11, CUL1, BTRC
PMID: 10066435

Step 297: Binding
Participants: NFKBIA, MCM5
Location: Nucleus
PMID: 14743216

Step 298: Binding
Participants: RIPK1, TAB2
Location: cytoplasm
PMID: 15327770

Step 299: Binding
Participants: NFKBIA, SKP1
PMID: 14743216

Step 300: Binding
Participants: UNC5CL, RELA
Location: cytoplasm
PMID: 14769797

Step 301: Binding
Participants: MAP2K5, MAP3K3
Location: cytoplasm
PMID: 14743216

Step 302: Binding
Participants: RELA, PML
Location: Nucleus
PMID: 12540841

Step 303: Binding
Participants: CDC37, MAP3K14
Location: cytoplasm
PMID: 14743216

Step 304: Binding
Participants: NFKB2, GTF2I
PMID: 14743216

Step 305: Binding
Participants: IKBKB, IKBKG
Location: cytoplasm
PMID: 14743216

Step 306: Binding
Participants: TRAF6, PSMD3
Location: cytoplasm
PMID: 14743216

Step 307: Binding
Participants: TRADD, TRAF1
Location: cytoplasm
PMID: 8565075

Step 308: Binding
Participants: CFLAR, NFKB1
PMID: 13679070

Step 309: Binding
Participants: NFKBIA, YWHAQ
Location: cytoplasm
PMID: 16931600

Step 310: Binding
Participants: RELA, REL
Location: Nucleus
PMID: 14743216, 8152812

Step 311: Binding
Participants: FLNA, TRAF2
Location: cytoplasm
PMID: 10617615

Step 312: Binding
Participants: CHUK, MAP3K14
Location: cytoplasm
PMID: 9244310, 14743216

Step 313: Binding
Participants: BCL7A, RELB
PMID: 14743216

Step 314: Binding
Participants: TANK, TRAF3
Location: cytoplasm
PMID: 14743216

Step 315: Binding
Participants: NFKBIA, IKBKB
PMID: 14743216

Step 316: Binding
Participants: CHUK, HSP90AB1
Location: cytoplasm
PMID: 14743216

Step 317: Binding
Participants: PEG3, TRAF2
PMID: 9500555

Step 318: Binding
Participants: NFKBIB, POLR2L
PMID: 14743216

Step 319: Binding
Participants: COPB2, NFKB1
PMID: 14743216

Step 320: Binding
Participants: IKBKG, CHUK
Location: cytoplasm
PMID: 14743216

Step 321: Binding
Participants: NFKBIA, BTRC
Location: cytoplasm
PMID: 9859996, 15143182, 10066435

Step 322: Binding
Participants: CREBBP, CHUK
Location: cytoplasm
PMID: 12789342

Step 323: Binding
Participants: TBK1, TANK
Location: cytoplasm
PMID: 10581243, 14743216

Step 324: Binding
Participants: CFLAR, CASP3
Location: cytoplasm
PMID: 9208847

Step 325: Protein cleavage
Equation: NFKBIB -> NFKBIB
Location: cytoplasm

Step 326: Ubiquitination
Equation: NFKB1 -> NFKB1 {ubiquitinated lysine}
Location: cytoplasm
Catalyst: UBE2D3
PMID: 10835356

Step 327: Phosphorylation
Equation: CREB1 -> CREB1 {O-phospho-serine at 133}
Location: Nucleus

Step 328: Phosphorylation
Equation: CHUK -> CHUK {O-phospho-serine at 176}
Location: cytoplasm
Catalyst: MAP3K14
PMID: 9520446

Step 329: Phosphorylation
Equation: NFKBIA -> NFKBIA {O-phospho-serine at 32, O-phospho-serine at 36}
Location: cytoplasm
Catalyst: MAP3K3
PMID: 10085062

Step 330: Phosphorylation
Equation: RELA -> RELA {O-phospho-serine at 529}

Step 331: Protein cleavage
Equation: CASP3 -> CASP3
Location: cytoplasm

Step 332: Protein cleavage
Equation: RIPK1 -> RIPK1
Location: cytoplasm
Catalyst: CASP8
PMID: 11002422

Step 333: Phosphorylation
Equation: IKBKB -> IKBKB {phosphorylated}
Location: cytoplasm
Catalyst: TBK1
PMID: 14560022

Step 334: Ubiquitination
Equation: NFKBIA -> NFKBIA {ubiquitinated lysine}
Location: cytoplasm
Catalyst: BTRC
PMID: 9990852

Step 335: Phosphorylation
Equation: AKT1 -> AKT1 {O-phospho-serine at 473}
Location: cytoplasm

Step 336: Phosphorylation
Equation: RIPK1 -> RIPK1 {phosphorylated}
Location: cytoplasm
Catalyst: RIPK1
PMID: 15175328

Step 337: Phosphorylation
Equation: RELA -> RELA {O-phospho-serine at 536}
Location: cytoplasm
Catalyst: IKBKB
PMID: 12842894

Step 338: Phosphorylation
Equation: TAB2 -> TAB2 {phosphorylated}
Location: cytoplasm

Step 339: Phosphorylation
Equation: TP53 -> TP53 {O-phospho-serine at 18}

Step 340: Phosphorylation
Equation: RIPK1 -> RIPK1 {phosphorylated}
Location: cytoplasm
Catalyst: RIPK3
PMID: 11734559

Step 341: Phosphorylation
Equation: MAP2K1 -> MAP2K1 {phosphorylated}
Location: cytoplasm
Catalyst: MAP3K8
PMID: 15199157

Step 342: Phosphorylation
Equation: AZI2 -> AZI2 {O-phospho-serine at 536}
Location: cytoplasm
Catalyst: TBK1
PMID: 14560022

Step 343: Phosphorylation
Equation: SRC -> SRC {phosphorylated}
Location: cytoplasm

Step 344: Ubiquitination
Equation: NFKBIA -> NFKBIA {ubiquitinated lysine}
Location: cytoplasm
Catalyst: CDC34
PMID: 10329681

Step 345: Phosphorylation
Equation: NFKBIA -> NFKBIA {phosphorylated}
Location: cytoplasm

Step 346: Ubiquitination
Equation: NFKBIA -> NFKBIA {ubiquitinated lysine}
Location: cytoplasm
Catalyst: UBE2D2
PMID: 10329681

Step 347: Phosphorylation
Equation: CHUK -> CHUK {phosphorylated}
Location: cytoplasm
Catalyst: SRC
PMID: 12707358

Step 348: Phosphorylation
Equation: NFKB1 -> NFKB1 {O-phospho-serine at 933, O-phospho-serine at 928}
Location: cytoplasm
Catalyst: IKBKB
PMID: 11158290, 10469655, 12482991

Step 349: Phosphorylation
Equation: RELA -> RELA {O-phospho-serine at 536}
Location: cytoplasm
Catalyst: TBK1
PMID: 14560022

Step 350: Phosphorylation
Equation: HIST3H3 (H3-4) -> HIST3H3 (H3-4) {O-phospho-serine at 11}
Location: Nucleus
Catalyst: CHUK
PMID: 12789342

Step 351: Phosphorylation
Equation: EGFR -> EGFR {phosphorylated}
Location: cytoplasm

Step 352: Ubiquitination
Equation: RIPK1 -> RIPK1 {ubiquitinated lysine}
Location: cytoplasm

Step 353: Phosphorylation
Equation: NFKBIA -> NFKBIA {O4'-phospho-tyrosine at 42}
Location: cytoplasm
Catalyst: SRC
PMID: 9792645

Step 354: Phosphorylation
Equation: MAPK14 -> MAPK14 {phosphorylated}
Location: cytoplasm

Step 355: Phosphorylation
Equation: NFKBIB -> NFKBIB {O-phospho-serine at 19, O-phospho-serine at 23}
Location: cytoplasm
Catalyst: IKBKB
PMID: 9346485, 15024091

Step 356: Ubiquitination
Equation: IKBKG -> IKBKG {ubiquitinated lysine}
Location: cytoplasm
Catalyst: BIRC2 (BIRC3)
PMID: 12867425

Step 357: Phosphorylation
Equation: MAP3K7 -> MAP3K7 {O-phospho-threonine at 187}
Location: cytoplasm

Step 358: Phosphorylation
Equation: TBK1 -> TBK1 {phosphorylated}
Location: cytoplasm
Catalyst: TBK1
PMID: 14560022

Step 359: Protein cleavage
Equation: BID -> BID

Step 360: Phosphorylation
Equation: NFKBIA -> NFKBIA {O-phospho-serine at 32, O-phospho-serine at 36}
Location: cytoplasm
Catalyst: IKBKB
PMID: 9346485

Step 361: Protein cleavage
Equation: MAP3K14 -> MAP3K14
Location: cytoplasm
Catalyst: CASP8
PMID: 10753878

Step 362: Ubiquitination
Equation: NFKBIA -> NFKBIA {ubiquitinated lysine}
Location: cytoplasm
Catalyst: HSPB1
PMID: 12897149

Step 363: Ubiquitination
Equation: RIPK1 -> RIPK1 {ubiquitinated lysine}
Location: cytoplasm
Catalyst: TNFAIP3
PMID: 15258597

Step 364: Protein cleavage
Equation: TNFRSF1A -> TNFRSF1A
Location: cytoplasm
Catalyst: CASP7
PMID: 11755217

Step 365: Phosphorylation
Equation: NFKBIB -> NFKBIB {O-phospho-serine at 19, O-phospho-serine at 23}
Location: cytoplasm
Catalyst: CHUK
PMID: 8657102, 9689078, 9252186

Step 366: Protein cleavage
Equation: CASP8 -> CASP8
Location: cytoplasm

Step 367: Phosphorylation
Equation: NFKBIA -> NFKBIA {O-phospho-serine at 32, O-phospho-serine at 36}
Location: cytoplasm

Step 368: Phosphorylation
Equation: IKBKB -> IKBKB {O4'-phospho-tyrosine at 188, O4'-phospho-tyrosine at 199}
Location: cytoplasm
Catalyst: SRC
PMID: 12707358

Step 369: Phosphorylation
Equation: STAT5A -> STAT5A {phosphorylated}
Location: Nucleus

Step 370: Protein cleavage
Equation: NFKB1 -> NFKB1

Step 371: Phosphorylation
Equation: NFKBIA -> NFKBIA {O-phospho-serine at 32, O-phospho-serine at 36}
Location: cytoplasm
Catalyst: CHUK
PMID: 9244310, 9252186

Step 372: Phosphorylation
Equation: PRKCD -> PRKCD {phosphorylated}
Location: cytoplasm

Step 373: Phosphorylation
Equation: NFKB1 -> NFKB1 {O-phospho-serine at 924, O-phospho-serine at 933, O-phospho-serine at 922}
Location: cytoplasm
Catalyst: BTRC
PMID: 10835356

Step 374: Phosphorylation
Equation: DOK1 -> DOK1 {O-phospho-serine at 450, O-phospho-serine at 443}
Catalyst: IKBKB
PMID: 15574499

Step 375: Phosphorylation
Equation: NFKB1 -> NFKB1 {O-phospho-serine at 933, O-phospho-serine at 928}
Location: cytoplasm
Catalyst: CHUK
PMID: 10469655, 12482991

Step 376: Phosphorylation
Equation: IKBKB -> IKBKB {phosphorylated}
Location: cytoplasm
Catalyst: IKBKB
PMID: 9520446

Step 377: Phosphorylation
Equation: NFKBIA -> NFKBIA {O-phospho-serine at 32, O-phospho-serine at 36}
Location: cytoplasm
Catalyst: MAP3K1
PMID: 9008162

Step 378: Phosphorylation
Equation: MAPK8 -> MAPK8 {phosphorylated}
Location: cytoplasm

Step 379: Protein cleavage
Equation: NFKBIA -> NFKBIA
Location: cytoplasm

Step 380: Phosphorylation
Equation: MAPK1 -> MAPK1 {phosphorylated}
Location: cytoplasm

Step 381: Phosphorylation
Equation: CHUK -> CHUK {phosphorylated}
Location: cytoplasm

Step 382: Protein cleavage
Equation: NFKBIA -> NFKBIA
Location: cytoplasm

Step 383: Phosphorylation
Equation: TAB1 -> TAB1 {phosphorylated}
Location: cytoplasm

Step 384: Phosphorylation
Equation: IKBKB -> IKBKB {phosphorylated}
Location: cytoplasm
Catalyst: MAP3K3
PMID: 11429546

Step 385: Phosphorylation
Equation: MAP2K6 -> MAP2K6 {phosphorylated}
Location: cytoplasm

Step 386: Phosphorylation
Equation: CHUK -> CHUK {O-phospho-serine at 176}
Location: cytoplasm
Catalyst: MAP3K14
PMID: 9520446

Step 387: Phosphorylation
Equation: CHUK -> CHUK {O-phospho-threonine at 23}
Location: cytoplasm
Catalyst: AKT2
PMID: 12048203

Step 388: Ubiquitination
Equation: NFKBIA -> NFKBIA {ubiquitinated lysine}
Location: cytoplasm
Catalyst: UBE2D3
PMID: 10329681

Step 389: Ubiquitination
Equation: RIPK1 -> RIPK1 {ubiquitinated lysine}
Location: cytoplasm
Catalyst: TRAF2
PMID: 16936264, 15258597

Step 390: Ubiquitination
Equation: NFKBIB -> NFKBIB {ubiquitinated lysine}
Location: cytoplasm
Catalyst: BTRC
PMID: 10514424

Step 391: Ubiquitination
Equation: TRAF2 -> TRAF2 {ubiquitinated lysine}
Location: cytoplasm
Catalyst: BIRC2 (BIRC3)
PMID: 11907583

Step 392: Phosphorylation
Equation: MAP3K14 -> MAP3K14 {phosphorylated}
Location: cytoplasm
Catalyst: MAP3K14
PMID: 9520446

Step 393: Phosphorylation
Equation: RELA -> RELA {O-phospho-serine at 536}
Location: cytoplasm
Catalyst: CHUK
PMID: 12842894

Step 394: Phosphorylation
Equation: MAPKAPK2 -> MAPKAPK2 {phosphorylated}
Location: cytoplasm

Step 395: Acetylation
Equation: HIST3H3 (H3-4) -> HIST3H3 (H3-4) {n-acetyl-lysine at 15}

Step 396: Phosphorylation
Equation: RB1 -> RB1 {phosphorylated}
Location: Nucleus

Step 397: Protein cleavage
Equation: TRAF1 -> TRAF1
Location: cytoplasm
Catalyst: CASP8
PMID: 11098060, 12709429

Step 398: Phosphorylation
Equation: MAPK14 -> MAPK14 {phosphorylated}
Location: cytoplasm

Step 399: Phosphorylation
Equation: JUN -> JUN {phosphorylated}
Location: Nucleus

Step 400: Ubiquitination
Equation: IKBKG -> IKBKG {ubiquitinated lysine}
Location: cytoplasm
Catalyst: UBE2D3
PMID: 12867425

Step 401: Phosphorylation
Equation: MAP3K1 -> MAP3K1 {O-phospho-serine at 957}
Location: cytoplasm
Catalyst: RIPK1
PMID: 11369754

Step 402: Phosphorylation
Equation: MAPK3 -> MAPK3 {phosphorylated}
Location: cytoplasm

Step 403: Phosphorylation
Equation: SYK -> SYK {phosphorylated}
Location: cytoplasm

Step 404: Phosphorylation
Equation: MAPK9 -> MAPK9 {phosphorylated}
Location: cytoplasm

Step 405: Phosphorylation
Equation: NFKBIA -> NFKBIA {O-phospho-serine at 32, O-phospho-serine at 36}
Location: cytoplasm
Catalyst: MAP3K2
PMID: 10085062

Step 406: Phosphorylation
Equation: MLC1 -> MLC1 {O-phospho-serine at 19, O-phospho-threonine at 18}
Catalyst: MYLK
PMID: 15526279

Step 407: Ubiquitination
Equation: NFKBIA -> NFKBIA {ubiquitinated lysine}
Location: cytoplasm
Catalyst: FBXW11
PMID: 10644755

Step 408: Phosphorylation
Equation: NFKBIA -> NFKBIA {O-phospho-serine at 36}
Location: cytoplasm
Catalyst: TBK1
PMID: 10783893, 10990461

Step 409: Phosphorylation
Equation: CHUK -> CHUK {O-phospho-threonine at 23}
Location: cytoplasm
Catalyst: AKT1
PMID: 10485710

Members (211): ACTL6A, AKAP8, AKT1, AKT2, ALPL, AZI2, BAG4, BCL3, BCL7A, BID, BIRC3, BRINP1, BTRC, CASP10, CASP2, CASP3, CASP7, CASP8, CAV1, CCNT1, CDC34, CDC37, CDK9, CFLAR, CHUK, COMMD1, COPB2, COPS3, COPS5, CRADD, CREB1, CREBBP, CSNK2A1, CUL1, DCAF7, DDX3X, DOK1, DPF2, EGFR, ELP1, FADD, FAF1, FANCD2, FBL, FBXW11, FBXW7, FKBP5, FLNA, G3BP2, GAB1, GLB1, GLG1, GTF2I, H3-4, HDAC1, HDAC2, HDAC6, HMGB1, HSP90AA1, HSP90AB1, HSPA5, HSPA8, HSPB1, IKBKB, IKBKE, IKBKG, IQGAP2, JUN, KCNQ1, KPNA2, KPNA3, KPNA6, KTN1, LRPPRC, MAP2K1, MAP2K5, MAP2K6, MAP3K1, MAP3K11, MAP3K14, MAP3K2, MAP3K3, MAP3K7, MAP3K8, MAPK1, MAPK14, MAPK3, MAPK8, MAPK9, MAPKAPK2, MARK2, MCC, MCM5, MCM7, MLC1, MTIF2, MYLK, NFKB1, NFKB2, NFKBIA, NFKBIB, NFKBIE, NFKBIZ, NKIRAS1, NKIRAS2, NLRP4, NR2C2, NSMAF, NUPR1, PAPOLA, PDCD2, PEG3, PFDN2, PIAS3, PKN1, PML, POLR1A, POLR1B, POLR1C, POLR1D, POLR1E, POLR2H, POLR2L, PPP1R13L, PPP6C, PRC1, PRKCD, PRKCZ, PSMB5, PSMC1, PSMC2, PSMC3, PSMD1, PSMD12, PSMD13, PSMD2, PSMD3, PSMD6, PSMD7, PTK2, PTPN11, RACK1, RASA3, RASAL2, RB1, REL, RELA, RELB, RIPK1, RIPK3, RNF25, RPL30, RPL4, RPL6, RPL8, RPS11, RPS13, RPS6KA5, RPS6KB1, SEC16A, SKP1, SMARCA4, SMARCB1, SMARCC1, SMARCC2, SMARCE1, SPAG9, SRC, STAT1, STAT5A, SUMO1, SYK, TAB1, TAB2, TAB3, TANK, TBK1, TBKBP1, TIFA, TNF, TNFAIP3, TNFRSF11A, TNFRSF1A, TNFRSF1B, TNFRSF8, TNIP2, TP53, TRADD, TRAF1, TRAF2, TRAF3, TRAF4, TRAF5, TRAF6, TRAF7, TRIB3, TRPC4AP, TXLNA, UBE2D2, UBE2D3, UBE2I, UNC5CL, USP11, USP2, YWHAB, YWHAE, YWHAG, YWHAH, YWHAQ, YWHAZ, ZFAND5
Mus musculus genes: HSPA1A, IRAK1BP1, Q07814, TRAPPC9